MNXR148748: Acetyl-CoA:heparan-alpha-D-glucosaminide N-acetyltransferase

Reaction: acetyl-CoA (MNXM1104266) + Heparan sulfate alpha-D-glucosaminide (MNXM738222) = Heparan sulfate N-acetyl-alpha-D-glucosaminide (MNXM726336) + CoA (MNXM727276)
Not balanced or not checked.
Compounds:
- acetyl-CoA (MNXM1104266; chebi:57288), C23H34N7O17P3S, charge -4, SMILES CC(=O)SCCNC(=O)CCNC(=O)[C@H](O)C(C)(C)COP(=O)([O-])OP(=O)([O-])OC[C@H]1O[C@@H](N2C=NC3=C2N=CN=C3N)[C@H](O)[C@@H]1OP(=O)([O-])[O-]
- Heparan sulfate alpha-D-glucosaminide (MNXM738222; seedM:cpd12533)
- Heparan sulfate N-acetyl-alpha-D-glucosaminide (MNXM726336; seedM:cpd12583)
- CoA (MNXM727276; chebi:57287), C21H32N7O16P3S, charge -4, SMILES CC(C)(COP(=O)([O-])OP(=O)([O-])OC[C@H]1O[C@@H](N2C=NC3=C2N=CN=C3N)[C@H](O)[C@@H]1OP(=O)([O-])[O-])[C@@H](O)C(=O)NCCC(=O)NCCS
EC numbers: 2.3.1.78 (heparan-alpha-glucosaminide N-acetyltransferase)

The same reaction in each source database:
- ModelSEED rxn06699 (Acetyl-CoA:heparan-alpha-D-glucosaminide N-acetyltransferase; R04466): Acetyl-CoA + Heparan sulfate alpha-D-glucosaminide = CoA + H+ + Heparan sulfate N-acetyl-alpha-D-glucosaminide
